paxilline and diprenylpaxilline biosynthesis

Organisms with evidence: Penicillium paxilli ATCC 26601, Aspergillus flavus
Source: MetaCyc
The source copy stores no step order; order and directions below are inferred from shared metabolites.

Identifier: PWY-7493
Pathway class: Toxin Biosynthesis
Expected taxonomic range: Penicillium
Key reactions: paxilline dimethylallyl diphosphate transferase; 13-desoxypaxilline hydroxylase

Steps:
1. paspaline + 4 oxygen + 4 reduced [NADPH-hemoprotein reductase] => β-10-hydroxy-12-demethyl-11,12-dehydropaspaline + formate + 4 oxidized [NADPH-hemoprotein reductase] + 5 H2O + H+ (EC 1.14.14.-; RXN-15499)
   enzyme: paspaline monooxygenase [Penicillium paxilli ATCC 26601], encoded by paxP (Q9C449)
   enzyme: paspaline monooxygenase [Aspergillus flavus], encoded by atmP (A9JPE0)
2. β-10-hydroxy-12-demethyl-11,12-dehydropaspaline + oxygen + a reduced [NADPH-hemoprotein reductase] => 13-desoxypaxilline + an oxidized [NADPH-hemoprotein reductase] + 2 H2O (EC 1.14.14.-; RXN-15500)
   enzyme: β-10-hydroxy-12-demethyl-11,12-dehydropaspaline 10-oxidase [Aspergillus flavus], encoded by atmP (A9JPE0)
   enzyme: β-10-hydroxy-12-demethyl-11,12-dehydropaspaline 10-oxidase [Penicillium paxilli ATCC 26601], encoded by paxP (Q9C449)
3. 13-desoxypaxilline + oxygen + a reduced [NADPH-hemoprotein reductase] => paxilline + an oxidized [NADPH-hemoprotein reductase] + H2O (EC 1.14.14.-; RXN-15501)
   enzyme: 13-desoxypaxilline hydroxylase [Penicillium paxilli ATCC 26601], encoded by paxQ (Q9C450)
4. paxilline + 2 prenyl diphosphate => 21,22-diprenylpaxilline + 2 diphosphate (EC 2.5.1.-; RXN-15502)
   enzyme: paxilline dimethylallyl diphosphate transferase [Penicillium paxilli ATCC 26601], encoded by paxD (Q9C451); inhibited by Zn2+, Cu2+, Co2+

Genes (4): paxP, atmP, paxQ, paxD
